SUBERIN_BIOSYNTHESIS
Arabidopsis thaliana, PlantGSEA

suberin biosynthesis

Collection: other

Genes (24):
CYP98A3, 4CL3, PAL4, TSM1, CYP86A1, CCOAMT, PAL1, C4H, CYP86A2, PAL2, CYP86B1, CYP86A8, CCoAOMT1, 4CL2, CYP704B1, CYP86A4, OMT1, AT4G26220, HTH, 4CL5, CYP94C1, PAL3, AT1G24735, 4CL1
